uracil degradation III

Source: MetaCyc pathway diagram

Processes:
1. FMNH2 + uracil + O2 => H+ + (Z)-3-ureidoacrylate peracid + FMN
   catalysed by: RutA
2. (Z)-3-ureidoacrylate peracid + H2O => carbamate + (Z)-3-peroxyaminoacrylate + H+
   catalysed by: RutB
3. A(H2) + (Z)-3-peroxyaminoacrylate => aminoacrylate + A + H+ + H2O
4. H+ + H2O + aminoacrylate => 3-oxopropanoate + ammonium
5. 3-oxopropanoate + NADPH + H+ => NADP+ + 3-hydroxypropanoate
   catalysed by: YdfG; Mcr; NADP-dependent malonate semialdehyde reductase
6. carbamate + 2 H+ => ammonium + CO2

Identifier: PWY0-1471
